MNXR144409: glucan 1,4-beta-glucosidase

Reaction: beta-D-glucose (MNXM1364060) + 4-nitrophenyl beta-D-glucoside (MNXM731468) = H(+) (MNXM1) + 4-nitrophenol (MNXM526) + beta-cellobiose (MNXM726890)
Mass and charge balanced.
Compounds:
- beta-D-glucose (MNXM1364060; chebi:15903), C6H12O6, charge 0, SMILES OC[C@H]1O[C@@H](O)[C@H](O)[C@@H](O)[C@@H]1O
- 4-nitrophenyl beta-D-glucoside (MNXM731468; chebi:90259), C12H15NO8, charge 0, SMILES O=[N+]([O-])C1=CC=C(O[C@@H]2O[C@H](CO)[C@@H](O)[C@H](O)[C@H]2O)C=C1
- H(+) (MNXM1; mnx:PROTON), H, charge 1, SMILES [H+]
- 4-nitrophenol (MNXM526; chebi:57917), C6H4NO3, charge -1, SMILES O=[N+]([O-])C1=CC=C([O-])C=C1
- beta-cellobiose (MNXM726890; chebi:36217), C12H22O11, charge 0, SMILES OC[C@H]1O[C@@H](O[C@H]2[C@H](O)[C@@H](O)[C@H](O)O[C@@H]2CO)[C@H](O)[C@@H](O)[C@@H]1O
EC numbers: 3.2.1.74 (glucan 1,4-beta-glucosidase)

The same reaction in each source database:
- SABIO-RK 13656: beta-D-Glucose + p-Nitrophenyl-beta-D-glucoside = Cellobiose + p-Nitrophenol
